Thiamine diphosphate biosynthesis in Solibacter usitatus (strain Ellin6076)

Class: Cofactor biosynthesis

Member: Phosphomethylpyrimidine synthase, gene thiC (Acid_1400), UniProt Q028Z8, EC 4.1.99.17
  5-amino-1-(5-phospho-beta-D-ribosyl)imidazole + S-adenosyl-L-methionine = 4-amino-2-methyl-5-(phosphooxymethyl)pyrimidine + CO + 5'-deoxyadenosine + formate + L-methionine + 3 H(+) [RHEA:24840]
  Cofactors: [4Fe-4S] cluster
  Evidence for the pathway: by sequence model
Member: Thiazole synthase, gene thiG (Acid_7731), UniProt Q01NZ1, EC 2.8.1.10
  [ThiS sulfur-carrier protein]-C-terminal-Gly-aminoethanethioate + 2-iminoacetate + 1-deoxy-D-xylulose 5-phosphate = [ThiS sulfur-carrier protein]-C-terminal Gly-Gly + 2-[(2R,5Z)-2-carboxy-4-methylthiazol-5(2H)-ylidene]ethyl phosphate + 2 H2O + H(+) [RHEA:26297]
  Location: Cytoplasm
  Function: Catalyzes the rearrangement of 1-deoxy-D-xylulose 5-phosphate (DXP) to produce the thiazole phosphate moiety of thiamine. Sulfur is provided by the thiocarboxylate moiety of the carrier protein ThiS. In vitro, sulfur can be provided by H(2)S.
  Evidence for the pathway: by sequence model
